RHEA:19405: citrate CoA-transferase

Enzyme classification: EC 2.8.3.10, citrate CoA-transferase
Equation: citrate + acetyl-CoA = (3S)-citryl-CoA + acetate
Left side:
- citrate [citrate(3−)]: CHEBI:16947; formula C6H5O7, charge -3; SMILES O=C([O-])CC(O)(CC(=O)[O-])C(=O)[O-]
- acetyl-CoA [acetyl-CoA(4−)]: CHEBI:57288; formula C23H34N7O17P3S, charge -4; SMILES CC(=O)SCCNC(=O)CCNC(=O)[C@H](O)C(C)(C)COP(=O)([O-])OP(=O)([O-])OC[C@H]1O[C@@H](n2cnc3c(N)ncnc32)[C@H](O)[C@@H]1OP(=O)([O-])[O-]
Right side:
- (3S)-citryl-CoA [(3S)-citryl-CoA(6−)]: CHEBI:57321; formula C27H36N7O22P3S, charge -6; SMILES CC(C)(COP(=O)([O-])OP(=O)([O-])OC[C@H]1O[C@@H](n2cnc3c(N)ncnc32)[C@H](O)[C@@H]1OP(=O)([O-])[O-])[C@@H](O)C(=O)NCCC(=O)NCCSC(=O)C[C@@](O)(CC(=O)[O-])C(=O)[O-]
- acetate: CHEBI:30089; formula C2H3O2, charge -1; SMILES CC(=O)[O-]
Reaction SMILES (left to right): O=C([O-])CC(O)(CC(=O)[O-])C(=O)[O-].CC(=O)SCCNC(=O)CCNC(=O)[C@H](O)C(C)(C)COP(=O)([O-])OP(=O)([O-])OC[C@H]1O[C@@H](N2C=NC3=C2N=CN=C3N)[C@H](O)[C@@H]1OP(=O)([O-])[O-]>>CC(C)(COP(=O)([O-])OP(=O)([O-])OC[C@H]1O[C@@H](N2C=NC3=C2N=CN=C3N)[C@H](O)[C@@H]1OP(=O)([O-])[O-])[C@@H](O)C(=O)NCCC(=O)NCCSC(=O)C[C@@](O)(CC(=O)[O-])C(=O)[O-].CC(=O)[O-]
Status: approved, chemically balanced.
Gene Ontology function: GO:0008814 citrate CoA-transferase activity
Cross-references: MetaCyc 2.8.3.10-RXN; KEGG R01323

Enzymes curated in Swiss-Prot (4 proteins, 4 organisms):
- Escherichia coli (strain K12): citF, Citrate lyase alpha chain (P75726)
- Haemophilus influenzae (strain ATCC 51907 / DSM 11121 / KW20 / Rd): citF, Citrate lyase alpha chain (P44459)
- Klebsiella pneumoniae: citF, Citrate lyase alpha chain (P45413)
- Leuconostoc mesenteroides subsp. cremoris: citF, Citrate lyase alpha chain (O53079)

Literature: PMID:336371
